# deoxyribose-phosphate aldolase
EC 4.1.2.4
Class: Lyases > Carbon-carbon lyases > Aldehyde-lyases
Systematic name: 2-deoxy-D-ribose-5-phosphate acetaldehyde-lyase (D-glyceraldehyde-3-phosphate-forming)
Also called: phosphodeoxyriboaldolase; deoxyriboaldolase; deoxyribose-5-phosphate aldolase; 2-deoxyribose-5-phosphate aldolase; 2-deoxy-D-ribose-5-phosphate acetaldehyde-lyase

Reaction:
2-deoxy-D-ribose 5-phosphate = D-glyceraldehyde 3-phosphate + acetaldehyde

Reactions in KEGG:
2-Deoxy-D-ribose 5-phosphate <=> D-Glyceraldehyde 3-phosphate + Acetaldehyde (R01066)

Substrates:
2-deoxy-D-ribose 5-phosphate

Products:
D-glyceraldehyde 3-phosphate; acetaldehyde

Pathways:
Pentose phosphate pathway (map00030)
Metabolic pathways (map01100)

Orthologs:
deoxyribose-phosphate aldolase (deoC, DERA, K01619): human DERA; E. coli deoC

History:
EC 4.1.2.4 created 1961

References:
Hoffee PA. 2-deoxyribose-5-phosphate aldolase of Salmonella typhimurium: purification and properties. Arch Biochem Biophys 126:795-802 (1968) PMID:4879701
Jedziniak JA and Lionetti FJ. Purification and properties of deoxyriboaldolase from human erythrocytes. Biochim Biophys Acta 212:478-87 (1970) PMID:4989681
RACKER E. Enzymatic synthesis and breakdown of desoxyribose phosphate. J Biol Chem 196:347-65 (1952) PMID:12980976
HOFFEE P et al. THE MECHANISM OF ACTION OF ALDOLASES. VI. CRYSTALLIZATION OF DEOXYRIBOSE 5-PHOSPHATE ALDOLASE AND THE NUMBER OF ACTIVE SITES. J Biol Chem 240:1512-6 (1965) PMID:14285485
